Pathway: ubiquinone biosynthesis
Organism: Aspergillus clavatus (strain ATCC 1007 / CBS 513.65 / DSM 816 / NCTC 3887 / NRRL 1 / QM 1276 / 107)

Class: Cofactor biosynthesis

Member: Ubiquinone biosynthesis protein coq4, mitochondrial, gene coq4, UniProt A1CJA9, EC 4.1.1.130
  a 4-hydroxy-3-methoxy-5-(all-trans-polyprenyl)benzoate + H(+) = a 2-methoxy-6-(all-trans-polyprenyl)phenol + CO2 [RHEA:81179]
  Cofactors: Zn(2+)
  Location: Mitochondrion inner membrane; Peripheral membrane protein; Matrix side
  Evidence for the pathway: by sequence model
